# SLC12A4
Organism: Homo sapiens
Identifier: Q9UP95
Protein name: Solute carrier family 12 member 4

Regulation collected from pathway and interaction resources:
WNK3 (Serine/threonine-protein kinase WNK3) inhibits SLC12A4 [SIGNOR; PMID 21613606]
Signalling regulators without a cited paper, each acts on SLC12A4: STK39 [PhosphoSite, iPTMnet]
Phosphorylation at Thr5 by STK39 [PhosphoSite]
Phosphorylation at Thr983 by STK39 [PhosphoSite]
Binding partners, no direction known: AP3M1 [HuRI, IntAct; PMID 32296183]; ATF7IP [HPRD, SPIKE; PMID 15231748]

Intercellular roles and location: cell surface, extracellular, intracellular, plasma membrane, receptor, transmembrane, transporter